ACPT-I
Type: synthetic organic

Targets:
mGlu4 receptor [Grm4] (agonist, full agonist; pEC50 5.1; rat; PMID 9301676)
mGlu6 receptor [Grm6] (agonist, full agonist; pIC50 4.7; rat)
mGlu8 receptor [Grm8] (agonist, partial agonist; pEC50 5.1; rat; PMID 10771029)